Drug: Glaucine hydrobromide
KEGG drug D08019
Also called: Glauvent (TN)

Properties
  Formula: C21H25NO4. HBr
  Exact mass: 435.1045
  Mol weight: 436.34

Efficacy
  Antitussive

Comment
  Chemical structure group: DG02011

Cross-references
  CAS: 5996-06-5
  PubChem: 96024712
  LigandBox: D08019
